Pathway figure: Complement system has both pathogenic and protective roles in systemic lupus erythematosus
Paper: Complement Therapeutics in Autoimmune Disease. Joshua M. Thurman, et al. Front Immunol. 2019;10:672. PMC6456694, F1
Possible Homo sapiens genes, matched automatically to the figure's text: IFNA5, IFNA6, IFNA1, IFNA4, IFNA8, IFNA10, IFNA13, IFNA7, IFNA16, C1QB, IFNA2, IFNA14, IFNK, IFNB1, C1QA, IFNW1, IFNA21, IFNA17

Caption: The complement system has both pathogenic and protective roles in systemic lupus erythematosus. Complement proteins have multiple functions that affect lupus, both positively and negatively. The classical pathway may help facilitate the removal of apoptotic and damaged cells as well as immune complexes, reducing the risk of developing autoimmunity to nuclear components. C1q may also directly reduce CD8 T cell activation, thereby attenuating downstream immunity and autoantibody generation. Once activated, however, the complement system can promote tissue injury and disease severity. The complement system can directly cause cytotoxic injury in tissues, and also increases inflammation by attracting leukocytes and inducing interferon production by dendritic cells. Complement fragments may also increase T cell and B cell responsiveness, increasing the response to autoantigens.
